Glycan: (Gal)2 (GalNAc)1 (GlcNAc)2
KEGG glycan G00214

[Properties]
Mass: 951.9
Composition: (Gal)2 (GalNAc)1 (GlcNAc)2

[Cross-references]
CCSD
GlyTouCan: G42039AA
JCGGDB: JCGG-STR007951
